Auxin signaling and vascular cambium formation enable storage metabolism in cassava tuberous roots
Auxin signaling and vascular cambium formation enable storage metabolism in cassava tuberous roots. David Rüscher, et al. J Exp Bot. 2021 May 4;72(10):3688-3703. PMC8096603, F4

Overview on developmental-related changes between different root stages inferred from differentially expressed genes in the KEGG pathway ‘Plant hormone signal transduction’ (green) and from published regulations and interactions (orange). Heat maps show the log2FC of genes that are differentially expressed in at least one comparison. Columns from left to right are: DSR38/NBR38, DSR60/NBR60, and DSR60/DSR38. Asterisks indicate a significant difference in expression, with |log2FC| ≥1 and FWER ≤0.05. Light colored rectangles represent players with no differentially expressed genes in expression.
